Apod, apolipoprotein D (Mus musculus)
=====================================

Lipid-related gene in the LIPID MAPS Proteome Database (LMP002303). Gene ID 11815. UniProt P51910.

Synonyms: -
Map Location: 16 B2 16 21.41 cM
Summary: The protein encoded by this gene is a component of high-density lipoprotein (HDL), but is unique in that it shares greater structural similarity to lipocalin than to other members of the apolipoprotein family, and has a wider tissue expression pattern. The encoded protein is involved in lipid metabolism, and ablation of this gene results in defects in triglyceride metabolism. Elevated levels of this gene product have been observed in multiple tissues of Niemann-Pick disease mouse models, as well as in some tumors. Alternative splicing results in multiple transcript variants. [provided by RefSeq, Aug 2014]
Function: APOD occurs in the macromolecular complex with lecithin- transport and binding of bilin. Appears to be able to transport a variety of ligands in a number of different contexts.
Similarity: Belongs to the calycin superfamily. Lipocalin family. {ECO:0000305}.
Subcellular Location: Secreted.
Subunit: Homodimer. {ECO:0000250}.
Tissue Specificity: Highest levels of expression in brain, testis, virgin mammary gland and salivary gland. Moderate levels in skeletal muscle, lactating mammary gland and thymus. Low levels in lung and lymph node. No expression in kidney, pancreas, liver or spleen.
GO function: cholesterol binding (ISS); transporter activity (IEA)
GO process: aging (ISS); brain development (ISS); glucose metabolic process (ISS); lipid metabolic process (ISS); negative regulation of cytokine production involved in inflammatory response (ISS); negative regulation of focal adhesion assembly (ISS); negative regulation of lipoprotein lipid oxidation (IMP); negative regulation of monocyte chemotactic protein-1 production (ISS); negative regulation of platelet-derived growth factor receptor signaling pathway (ISS); negative regulation of protein import into nucleus (ISS); negative regulation of smooth muscle cell-matrix adhesion (ISS); negative regulation of smooth muscle cell proliferation (ISS); negative regulation of T cell migration (ISS); peripheral nervous system axon regeneration (ISS); response to axon injury (ISS); response to drug (ISS); response to reactive oxygen species (IMP); tissue regeneration (ISS)
GO component: cytosolic ribosome (ISS); dendrite (ISS); endoplasmic reticulum (ISS); extracellular space (ISS); extracellular vesicular exosome (IEA); intracellular (IDA); neuronal cell body (ISS); perinuclear region of cytoplasm (ISS)
Domains: Apolipoprotein D; Apolipoprotein D, vertebrates; Calycin; Calycin-like; Lipocalin; Lipocalin family conserved site; Lipocalin, ApoD type; Lipocalin/cytosolic fatty-acid binding domain